Category: Linoleic acid metabolism
Organism: Homo sapiens
Source: KEGG-PC, pathway

Members (4):
- AKR1B10, ALOX15, B2RWP8, CYP3A43